Ccdc39 (MGI:MGI:1289263)
Organism: Mus musculus
Type: Gene Ontology causal activity model

Annotated activities:
- Ccdc39 has no recorded molecular function [GO_REF:0000015]
- Ccdc39 acts causally upstream of or within determination of left/right symmetry [PMID 25807483]
- Ccdc39 acts causally upstream of or within heart development [PMID 25807483]
Other statements:
- Ccdc39 (located in 9+2 motile cilium (part of ependymal cell; part of brain)) [PMID 29317443]
- Ccdc39 (located in 9+2 motile cilium (part of multiciliated epithelial cell; part of choroid plexus)) [PMID 29317443]
- Ccdc39 (located in axoneme) [GO_REF:0000008]
- Ccdc39 (located in cytosol) [PMID 29317443]